MNXR147845: Cyanohydrin ketone-lyase

Reaction: hydrogen cyanide + Ketone = Cyanohydrin
Mass and charge balanced.
Compounds:
- hydrogen cyanide (MNXM727657; chebi:18407), CHN, charge 0, SMILES [H]C#N
- Ketone (MNXM736420; seedM:cpd11733), CO*2, charge 0, SMILES [*]C([*])=O
- Cyanohydrin (MNXM728224; seedM:cpd12754), C2HNO*2, charge 0, SMILES [*]C([*])(O)C#N
EC numbers: 4.1.2.10 ((R)-mandelonitrile lyase); 4.1.2.11 (hydroxymandelonitrile lyase); 4.1.2.46 (aliphatic (R)-hydroxynitrile lyase); 4.1.2.47 ((S)-hydroxynitrile lyase)

The same reaction in each source database:
- ModelSEED rxn06250 (Cyanohydrin ketone-lyase; Cyanohydrin benzaldehyde-lyase; R02811): Cyanohydrin = HCN + Ketone
